# TGFB1 (transforming growth factor beta 1) (part 8 of 8)

Organism: Homo sapiens
Source: CollecTRI2
Regulator class: candidate transcription cofactor
Content: signed links from curated resources and from text mining of abstracts (ExTRI2); counts in brackets are statements of an increase or a decrease

Repressed targets, continued:
- PTAFR: ExTRI2 (2 up, 1 down); PMID 8280163, 9058812, 7802641
- PTCH1 (patched 1): ExTRI2 (1 up, 4 down); PMID 35318034, 33251198, 34970339
- PTEN (phosphatase and tensin homolog): ExTRI2 (10 up, 61 down); PMID 11870516, 36211817, 18769113, 11219390, 22879939, 19940030, 27542208, 17638924 and 36 more
- PTGER2: ExTRI2 (2 up, 2 down); PMID 19897661, 34938147, 26463992, 32432758
- PTGER4: ExTRI2; PMID 34938147
- PTGIR: ExTRI2 (0 up, 2 down); PMID 18156442, 20141403
- PTH1R (parathyroid hormone 1 receptor): ExTRI2 (0 up, 3 down); PMID 19342458, 7209389, 8585429, 32282961, 16475708, 16278781
- PTP4A3 (protein tyrosine phosphatase 4A3): ExTRI2 (0 up, 2 down); PMID 21084277
- PTPA: ExTRI2 (2 up, 4 down); PMID 25767682, 21134273, 14580254, 18495502, 28069811, 30521379, 32491951
- PTPN22: ExTRI2; PMID 9187108, 24705559, 7948747
- PTPN3: ExTRI2 (1 up, 1 down); PMID 33137650
- PTPRC: ExTRI2 (3 up, 3 down); PMID 8335902, 24484319, 29218244, 1680924, 8652814, 7963515
- PTTG1: ExTRI2 (0 up, 2 down); PMID 22234868, 15936773, 15178645, 25227666
- PTX3: ExTRI2 (3 up, 10 down); PMID 29462303, 32300954, 24145127, 25786563, 35090088, 10606983, 15344601, 28523566
- PXDN: ExTRI2 (0 up, 2 down); PMID 29305973
- RAB27A: ExTRI2; PMID 34777698
- RAET1E: ExTRI2; PMID 16891318
- RAF1: ExTRI2 (2 up, 1 down); PMID 12767039, 9038360
- RAP1A: ExTRI2 (0 up, 5 down); PMID 15746186, 23559363, 27235139, 8832211
- RAP1B: ExTRI2; PMID 8832211
- RAPGEF3: ExTRI2 (1 up, 5 down); PMID 23845590, 37735782, 30016400, 18434542, 15746186, 22233238
- RARB: ExTRI2 (1 up, 2 down); PMID 7556459, 11669453, 8940178
- RARRES2: ExTRI2 (1 up, 2 down); PMID 25539827, 34650691
- RASAL1: ExTRI2; PMID 27124111, 25616414
- RASD1 (ras related dexamethasone induced 1): ExTRI2; PMID 11431430
- RASGRP1: ExTRI2 (0 up, 4 down); PMID 30298904
- RASSF1: ExTRI2; PMID 27292796
- RB1: ExTRI2 (3 up, 10 down); PMID 1565477, 7547241, 37531067, 24136167, 8021288, 22466340, 8891333, 9235941 and 8 more
- RB1CC1: ExTRI2; PMID 28512126
- RBFOX3: ExTRI2 (0 up, 4 down); PMID 27432190, 29200096
- RBL2: ExTRI2 (4 up, 2 down); PMID 25183046, 7784052, 20933273, 10508488
- RBM15: ExTRI2; PMID 37594126
- RBM38: ExTRI2; PMID 28683467
- RBM47: ExTRI2; PMID 26923328
- RBP4: ExTRI2; PMID 1280599
- RBPMS: ExTRI2; PMID 27688842
- REG4 (regenerating family member 4): ExTRI2 (0 up, 3 down); PMID 22430847
- RELN: ExTRI2 (0 up, 7 down); PMID 31181313, 30447345, 22393371
- RGN: ExTRI2; PMID 18425353
- RGS3: ExTRI2; PMID 21681376
- RHD: ExTRI2; PMID 10706068
- RHOD: ExTRI2; PMID 26653761
- RIPK4: ExTRI2 (0 up, 2 down); PMID 31825120, 17039240
- RND3: ExTRI2 (0 up, 2 down); PMID 24667864
- RNF130: ExTRI2; PMID 36893517
- RNPEP: ExTRI2 (1 up, 1 down); PMID 14985069, 15613982
- RPP14 (ribonuclease P/MRP subunit p14): ExTRI2 (0 up, 2 down); PMID 22621932
- RPS6KA2: ExTRI2; PMID 38008756
- RTN4R: ExTRI2; PMID 31649250
- RUMY2: ExTRI2; PMID 9581540
- RUNX1T1: ExTRI2 (1 up, 2 down); PMID 21540640
- RXFP1: ExTRI2 (0 up, 4 down); PMID 15155604, 27310652, 32226528
- RYR1 (ryanodine receptor 1): ExTRI2 (1 up, 1 down); PMID 24535220, 11673493, 26593325
- S100A14: ExTRI2; PMID 35799174
- S100A6: ExTRI2 (1 up, 1 down); PMID 36917392, 22466340
- S1PR5: ExTRI2 (1 up, 1 down); PMID 34714328, 34677611
- SAA1: ExTRI2; PMID 31054955, 34597680
- SALL2: ExTRI2, SIGNOR (1 up, 4 down); PMID 21228219
- SAR1A: ExTRI2 (3 up, 1 down); PMID 36188194
- SASH1: ExTRI2 (0 up, 2 down); PMID 32174800, 27178818
- SATB1: ExTRI2 (0 up, 3 down); PMID 35021053
- SBNO1: ExTRI2; PMID 11511096
- SCAI (suppressor of cancer cell invasion): ExTRI2; PMID 28815470
- SCARB1: ExTRI2 (3 up, 2 down); PMID 20057170, 23197320, 22715062, 11223429, 26431876
- SCGB1A1: ExTRI2 (1 up, 1 down); PMID 36290742, 11458389
- SCNN1A: ExTRI2 (1 up, 5 down); PMID 15610243, 12930837, 17170520, 18045816
- SCUBE2: ExTRI2 (0 up, 2 down); PMID 24213532
- SDHB: ExTRI2 (0 up, 2 down); PMID 34763667
- SELE: ExTRI2 (3 up, 22 down); PMID 15248227, 7683321, 7526034, 9150451, 18689869, 9725244, 10974035, 8683138 and 6 more
- SELENBP1: ExTRI2; PMID 15636612
- SELL (selectin L): ExTRI2 (2 up, 2 down); PMID 35942952, 9647249, 7678616, 36000308, 7514872
- SELP: ExTRI2 (1 up, 1 down); PMID 26439305, 19461051, 14698134
- SEMA3F: ExTRI2; PMID 24121493
- SENP2: ExTRI2; PMID 29535048
- SERP2: ExTRI2; PMID 32544250
- SERPINB10: ExTRI2 (0 up, 2 down); PMID 11986314, 12651162
- SERPING1: ExTRI2; PMID 8690404
- SF1: ExTRI2 (0 up, 3 down); PMID 17786540, 16353668
- SFRP1: ExTRI2 (0 up, 2 down); PMID 16149051, 23802127
- SFRP2 (secreted frizzled related protein 2): ExTRI2 (1 up, 1 down); PMID 37577522, 27661566
- SFTPA1: ExTRI2 (1 up, 9 down); PMID 1536863, 29621540, 27215389, 18926058, 9815113, 26203191
- SFTPB: ExTRI2, SIGNOR (0 up, 20 down); PMID 18003659, 12161428, 11004479, 16100012, 18926058, 29621540, 16997883, 10569244 and 5 more
- SFTPC: ExTRI2 (0 up, 7 down); PMID 7977767, 26151196, 29621540, 16997883, 9815113, 9533955, 9066980
- SGMS1: ExTRI2; PMID 30535436
- SGO1: ExTRI2; PMID 34706749
- SH2B3: ExTRI2; PMID 24705559, 35589677
- SH2D1A: ExTRI2 (0 up, 2 down); PMID 22438812
- SH3BP4: ExTRI2; PMID 36211385
- SHBG: ExTRI2 (0 up, 4 down); PMID 35762039
- SHKBP1: ExTRI2 (1 up, 1 down); PMID 31138318
- SI (sucrase-isomaltase): ExTRI2; PMID 27161454
- SIAH2: ExTRI2; PMID 22570175
- SIRPA: ExTRI2; PMID 30843336
- SIRT1: ExTRI2 (7 up, 13 down); PMID 26460121, 28458345, 37162725, 26257513, 23960241, 34934771, 32705806, 26435214 and 12 more
- SIRT3: ExTRI2 (1 up, 3 down); PMID 27732568, 27522058, 34386777, 35355864, 37196680
- SIRT4: ExTRI2 (0 up, 2 down); PMID 37541633
- SIRT7 (sirtuin 7): ExTRI2 (1 up, 1 down); PMID 29843083, 31970414
- SKI: ExTRI2 (6 up, 25 down); PMID 18695043, 29570207, 17725545, 23809940, 29551367, 29950153, 20386537, 23872350 and 14 more
- SKIL: ExTRI2 (22 up, 30 down); PMID 16314499, 22958403, 22833129, 11190572, 22674574, 18467503, 31409891, 10531062 and 40 more
- SLC10A1: ExTRI2; PMID 22290395
- SLC16A7: ExTRI2 (0 up, 2 down); PMID 12773420
- SLC1A1 (solute carrier family 1 member 1): ExTRI2; PMID 24290447
- SLC25A6: ExTRI2 (1 up, 8 down); PMID 18215124, 25220407, 21782795, 25982278
- SLC26A3: ExTRI2 (1 up, 9 down); PMID 8103050, 9013947, 8409394
- SLC26A6: ExTRI2 (0 up, 5 down); PMID 30119655
- SLC26A9: ExTRI2; PMID 30595527
- SLC29A1: ExTRI2; PMID 19193655
- SLC2A2 (solute carrier family 2 member 2): ExTRI2; PMID 1429849, 36915989
- SLC39A6: ExTRI2; PMID 9219917
- SLC3A2: ExTRI2 (1 up, 2 down); PMID 28274951, 19841181, 37406742
- SLC5A5: ExTRI2, SIGNOR (13 up, 28 down); PMID 14623893, 9349586, 19861538, 34840979, 26264613, 30121623, 21993965, 33293661 and 9 more
- SLC6A4: ExTRI2 (4 up, 1 down); PMID 25954931, 19646988
- SLCO1A2: ExTRI2; PMID 33168642, 22290395
- SLFN12: ExTRI2; PMID 19996332
- SLIT2: ExTRI2 (0 up, 3 down); PMID 32712053
- SLPI: ExTRI2 (2 up, 18 down); PMID 18375249, 25851169, 19080472, 33506054, 30970352, 20935541, 33157202, 18269849 and 4 more
- SMARCA2: ExTRI2; PMID 30946989
- SMPD1: ExTRI2; PMID 22771321
- SNRNP70: ExTRI2; PMID 10022522
- SOCS1 (suppressor of cytokine signaling 1): ExTRI2 (1 up, 2 down); PMID 23375208, 23723424, 22970254
- SOCS7: ExTRI2 (0 up, 5 down); PMID 35706000, 34040893
- SOD2: ExTRI2 (3 up, 15 down); PMID 21131394, 20716515, 31119153, 24886313, 9846281, 23159718, 34093596, 12269769 and 7 more
- SOD3: ExTRI2 (0 up, 3 down); PMID 37558008, 21514399
- SOX10: ExTRI2 (0 up, 6 down); PMID 30377664, 21308864
- SOX18: ExTRI2; PMID 22287283
- SPAG9: ExTRI2 (1 up, 1 down); PMID 32504044, 27352556
- SPDEF: ExTRI2 (0 up, 2 down); PMID 25377551
- SPINT1: ExTRI2; PMID 31121879, 16574935
- SPRR1B (small proline rich protein 1B): ExTRI2; PMID 7698221
- SPRY2: ExTRI2 (1 up, 5 down); PMID 17516543, 19553596, 31529118, 31235073
- SPSB1: ExTRI2; PMID 29534718
- SRI: ExTRI2 (0 up, 2 down); PMID 35799174
- SRM: ExTRI2 (0 up, 5 down); PMID 9020892
- SRPRA: ExTRI2; PMID 20719937
- SRR: ExTRI2 (0 up, 2 down); PMID 32442521
- SRSF9 (serine and arginine rich splicing factor 9): ExTRI2; PMID 22541002
- SST: ExTRI2 (1 up, 5 down); PMID 9322956, 18567806
- STAB2: ExTRI2 (0 up, 2 down); PMID 18706884
- STAR: ExTRI2 (6 up, 16 down); PMID 25140399, 18210233, 37801702, 28708530, 9918804, 11162896, 25140527, 11196415 and 8 more
- STAT1: ExTRI2 (6 up, 8 down); PMID 16866871, 36696024, 31230364, 28622443, 33023985, 22048775, 22610984, 29751820 and 7 more
- STAT4: ExTRI2 (0 up, 3 down); PMID 15879087, 9742061, 19808254
- STAT5A: ExTRI2 (4 up, 7 down); PMID 24068671, 17279417, 33968586, 22018398, 24298014, 9200453, 32598969, 34140465
- STAT6: ExTRI2 (0 up, 2 down); PMID 11009098, 24746639
- STK11: ExTRI2; PMID 27688165
- STK17B: ExTRI2 (1 up, 1 down); PMID 23122956
- STK38: ExTRI2 (0 up, 2 down); PMID 23840619
- STK40: ExTRI2 (0 up, 2 down); PMID 26663584
- STOM (stomatin): ExTRI2 (0 up, 2 down); PMID 31949395
- SUFU: ExTRI2; PMID 36274411
- SUSD2: ExTRI2; PMID 28841682
- SYK: ExTRI2 (1 up, 1 down); PMID 32441195, 37183231
- SYNPO (synaptopodin): ExTRI2 (0 up, 6 down); PMID 22203053, 33936277, 29315280, 22862802, 26161538
- SYT1: ExTRI2; PMID 37958455
- SYVN1: ExTRI2; PMID 38041162
- TACR1: ExTRI2 (1 up, 9 down); PMID 28837064, 28301610, 16154193, 26673553, 32380077, 20160079, 12734344, 14977599
- TAL1: ExTRI2 (0 up, 2 down); PMID 19406989, 29632840
- TARDBP: ExTRI2; PMID 22797246
- TAT: ExTRI2; PMID 2907966
- TBX2: ExTRI2 (0 up, 3 down); PMID 25371204
- TBX21: ExTRI2 (1 up, 19 down); PMID 16237056, 14685154, 18178611, 15879087, 19879772, 12045248, 17403540, 11994418 and 8 more
- TBX5: ExTRI2 (0 up, 3 down); PMID 31365537, 35186778, 20200949
- TBX6: ExTRI2; PMID 20200949
- TBXAS1: ExTRI2; PMID 17056601
- TCF21: ExTRI2 (1 up, 1 down); PMID 36943591, 31610174, 24676100
- TCF7: ExTRI2 (2 up, 1 down); PMID 34277628, 37802966
- TEP1: ExTRI2 (0 up, 2 down); PMID 9187108, 11219390
- TERT: ExTRI2 (1 up, 25 down); PMID 24921389, 16205635, 26235880, 20138964, 26784546, 16785237, 33457451, 12943995 and 10 more
- TET2: ExTRI2 (1 up, 3 down); PMID 27852070, 33841652
- TET3: ExTRI2 (4 up, 5 down); PMID 27852070, 31603936, 27141829, 25550811, 36001230
- TFAM: ExTRI2; PMID 34807516
- TFAP2A: ExTRI2 (2 up, 1 down); PMID 34193219, 14969394
- TFEB: ExTRI2 (1 up, 1 down); PMID 31387632, 28638736
- TFF1: ExTRI2; PMID 9219917
- TFRC: ExTRI2 (4 up, 7 down); PMID 2407783, 29720425, 2442015, 1688578, 1477183, 11431430, 36302319, 7544639 and 2 more
- TGFA: ExTRI2 (11 up, 9 down); PMID 16828470, 17407446, 8358733, 1639863, 8398905, 1701348, 2542408, 7626702 and 12 more
- TGIF1: ExTRI2 (2 up, 4 down); PMID 12593671, 29710503, 19717568, 12169274, 22567107, 15609402, 22125506
- TGIF2: ExTRI2 (1 up, 1 down); PMID 26722295, 32541687
- TGM1 (transglutaminase 1): ExTRI2; PMID 29326042
- TH: ExTRI2 (4 up, 5 down); PMID 12468040, 33806649, 29901090, 9020101, 19903493, 11731241, 9051660
- THBD: ExTRI2 (3 up, 8 down); PMID 10436120, 21803524, 7482408, 25616220, 11892836, 12407115
- THPO (thrombopoietin): ExTRI2 (2 up, 4 down); PMID 10477725, 24220290, 35358295, 7503724
- THY1: ExTRI2 (3 up, 7 down); PMID 26333597, 31081931, 1967539, 26556861, 19907023, 36621024, 21738704, 17395197 and 1 more
- TIA1: ExTRI2; PMID 29555582
- TIGIT: ExTRI2 (1 up, 1 down); PMID 33634371, 24139237
- TIMD4: ExTRI2; PMID 29620252
- TIMM13: ExTRI2; PMID 36899394
- TJP1: ExTRI2 (14 up, 30 down); PMID 25027596, 33430164, 21795534, 28142299, 32451085, 20399617, 28683467, 27033570 and 37 more
- TJP2: ExTRI2 (2 up, 1 down); PMID 24358952, 20145621
- TKT (transketolase): ExTRI2; PMID 15505050
- TLR4: ExTRI2 (7 up, 13 down); PMID 27174187, 25215015, 15362195, 21693323, 21968712, 15555257, 22389973, 15004187 and 10 more
- TLR6: ExTRI2; PMID 14603463
- TLR9: ExTRI2 (1 up, 1 down); PMID 23600828, 25660181
- TM4SF1: ExTRI2; PMID 26035794
- TMEM88: ExTRI2 (2 up, 2 down); PMID 33167758, 35518485, 32463570, 28946191
- TMEM97: ExTRI2; PMID 15375745
- TMSB15A (thymosin beta 15A): ExTRI2; PMID 19296525
- TMSB4X: ExTRI2; PMID 37211724
- TNF: ExTRI2 (72 up, 117 down); PMID 18252868, 8358733, 10562301, 12237848, 24290447, 12480499, 7572286, 24075100 and 140 more
- TNFAIP3: ExTRI2 (2 up, 3 down); PMID 21968712, 36289219, 35013155, 36818289
- TNFRSF10A: ExTRI2 (0 up, 5 down); PMID 27492861, 21972115
- TNFRSF10B: ExTRI2; PMID 27208428
- TNFRSF14: ExTRI2 (2 up, 1 down); PMID 32712105, 37145144
- TNFRSF1A: ExTRI2 (0 up, 2 down); PMID 1482700, 16254005, 25461397
- TNFRSF9: ExTRI2 (0 up, 2 down); PMID 18024793, 34580116
- TNNT2: ExTRI2 (1 up, 1 down); PMID 34825407, 32114121
- TNNT3: ExTRI2 (0 up, 2 down); PMID 18475695
- TNP1: ExTRI2; PMID 15941479
- TOP2A: ExTRI2 (0 up, 6 down); PMID 11156401
- TP53BP1: ExTRI2; PMID 11007452
- TP53INP1: ExTRI2; PMID 25633840
- TPH2: ExTRI2; PMID 21071507
- TPO: ExTRI2 (0 up, 2 down); PMID 7902304, 12010642
- TRAF1 (TNF receptor associated factor 1): ExTRI2; PMID 29093082
- TRHR: ExTRI2; PMID 28262687
- TRIM13: ExTRI2; PMID 31901873
- TRIM33: ExTRI2 (4 up, 4 down); PMID 30261900, 32267915, 31323225, 34719542, 25381221, 25961934, 15820681, 16751102
- TRPA1: ExTRI2 (1 up, 6 down); PMID 31217840, 33786825, 33579280, 36378826, 37298451
- TRPC1: ExTRI2 (1 up, 1 down); PMID 28949388, 26463992, 32432758
- TRPM6: ExTRI2; PMID 30810438
- TSC1: ExTRI2 (0 up, 2 down); PMID 28041914
- TSC2: ExTRI2 (2 up, 3 down); PMID 19846571, 28041914, 15066998, 22879939, 18068336
- TSHB: SIGNOR (0 up, 3 down); PMID 14623893
- TSHR (thyroid stimulating hormone receptor): ExTRI2 (0 up, 4 down); PMID 12010642, 11158064, 15652513, 11952038, 10770487
- TSLP: ExTRI2 (5 up, 5 down); PMID 23483604, 30676129, 25680454, 19056108, 21050945, 17617600
- TSPAN1: ExTRI2; PMID 30869194
- TTF1: ExTRI2 (1 up, 4 down); PMID 19293183, 22185756, 10770487, 19037882
- TXK: ExTRI2 (1 up, 2 down); PMID 2472412, 26962228, 1324246, 25418123
- TYK2: ExTRI2; PMID 9712043
- TYR: ExTRI2 (1 up, 16 down); PMID 15147727, 34013618, 28774590, 18379050, 11470231, 25444235, 10644003, 32498014 and 4 more
- TYROBP: ExTRI2; PMID 27448586
- TYRP1 (tyrosinase related protein 1): ExTRI2 (0 up, 8 down); PMID 15147727, 18379050, 18600473, 25444235, 9020101
- UBASH3B: ExTRI2; PMID 8977184
- UBE2Q2: ExTRI2; PMID 35199132
- UCN: ExTRI2; PMID 19949969
- UCP1: ExTRI2; PMID 37156218
- UCP2: ExTRI2 (1 up, 4 down); PMID 23515048, 21364658, 35730604, 30007886
- ULBP1: ExTRI2; PMID 29926278
- ULBP2: ExTRI2 (0 up, 2 down); PMID 16891318
- UPF1: ExTRI2; PMID 30662328
- UQCRC2: ExTRI2 (0 up, 2 down); PMID 29335583, 29031722
- UVRAG: ExTRI2 (0 up, 2 down); PMID 37689587, 37333266
- VASH1: ExTRI2 (0 up, 2 down); PMID 23651239, 37426316, 30341900
- VASN: ExTRI2; PMID 31505229, 21170088, 30252131
- VASP: ExTRI2 (1 up, 1 down); PMID 30279729, 11756574, 14603463
- VAV3: ExTRI2 (1 up, 1 down); PMID 10713454, 31027181
- VCAM1: ExTRI2 (12 up, 25 down); PMID 10809798, 9537837, 17100776, 19023092, 31443713, 8856846, 7541294, 9852291 and 17 more
- VEGFD: ExTRI2 (1 up, 2 down); PMID 24515257, 35163520
- VHL: ExTRI2; PMID 30053437
- VPS4A: ExTRI2; PMID 34777698
- VSIG4: ExTRI2 (2 up, 1 down); PMID 28642550, 33348749, 21741936
- VWF: ExTRI2 (1 up, 1 down); PMID 31467123, 26090865, 14698134
- WIF1: ExTRI2 (1 up, 1 down); PMID 37061208
- WNT10A: ExTRI2 (2 up, 2 down); PMID 30535384, 34277628, 27071460, 15040835
- WNT10B: ExTRI2 (4 up, 1 down); PMID 23861379, 34031801
- WNT16: ExTRI2; PMID 25614285
- WNT2B: ExTRI2 (1 up, 1 down); PMID 26456050, 26912210
- WNT6: ExTRI2; PMID 34277628
- WT1: ExTRI2 (3 up, 14 down); PMID 21378152, 37167274, 29851165, 23438076, 34015468, 12829997, 26919241, 36586010 and 2 more
- WWP1: ExTRI2 (0 up, 5 down); PMID 28495464, 25755729, 28431583
- XAF1: ExTRI2 (1 up, 4 down); PMID 31081052
- XPC: ExTRI2; PMID 26477308
- YWHAQ: ExTRI2; PMID 19725029
- YWHAZ: ExTRI2 (1 up, 1 down); PMID 16674103, 20082218
- ZAP70 (zeta chain of T cell receptor associated protein kinase 70): ExTRI2 (1 up, 2 down); PMID 11236902
- ZBTB7A: ExTRI2 (1 up, 3 down); PMID 25722217, 28789356, 30941230
- ZFHX3: ExTRI2 (1 up, 1 down); PMID 32456355
- ZFP90: ExTRI2; PMID 10788486
- ZFPM2: ExTRI2 (2 up, 1 down); PMID 23788640
- ZFYVE9: ExTRI2 (3 up, 3 down); PMID 12554698, 22942286, 27508097, 26729221, 19620243
- ZNF423: ExTRI2; PMID 37286538

Targets with no sign in the literature, given a positive sign by the database's default rules (293):
- SNX25: ExTRI2; PMID 34901024
- DYNLRB1: ExTRI2; PMID 16970917
- TNFRSF8: ExTRI2; PMID 2898211
- IPO8: ExTRI2; PMID 34010605
- LY6E: ExTRI2; PMID 18823497, 30076848
- OTUD6B: ExTRI2; PMID 31156645
- TDP2: ExTRI2; PMID 21980489
- ANTXR2: ExTRI2; PMID 26284758
- FOXN3: ExTRI2; PMID 25043849
- KDM2B: ExTRI2; PMID 10260175
- ANKRD1: ExTRI2; PMID 36849045, 23434502
- GCSAM: ExTRI2; PMID 29908210
- AKAP13: ExTRI2; PMID 27682492
- HSPA7: ExTRI2; PMID 10451076
- CFH: ExTRI2; PMID 16310045
- FCGR2B: ExTRI2; PMID 12707335
- S100A1: ExTRI2; PMID 36828915
- DRAIC: ExTRI2; PMID 37850692
- WWOX: ExTRI2; PMID 26041563
- LINC01518: ExTRI2; PMID 33993456
- FOLR1: ExTRI2; PMID 34093861
- DIAPH1: ExTRI2; PMID 31692057
- ABCC11: ExTRI2; PMID 10722871
- ALDH1A2: ExTRI2; PMID 7168038, 22936401
- BCAT1: ExTRI2; PMID 32694827
- GJA5: ExTRI2; PMID 23370453, 31638216
- PPA1: ExTRI2; PMID 21965722
- GULP1: ExTRI2; PMID 22451657
- GLIS1: ExTRI2; PMID 37802966
- HOXC13: ExTRI2; PMID 37850692
- MRTFB: ExTRI2; PMID 32824297
- EFNA1: ExTRI2; PMID 9357823
- COL4A4: ExTRI2; PMID 37325470
- AKAP8: ExTRI2; PMID 32028718
- TMEM119: ExTRI2; PMID 29575117
- GAS1: ExTRI2; PMID 15604209
- MYCBP2: ExTRI2; PMID 32965772
- ARSJ (arylsulfatase family member J): ExTRI2; PMID 34326372
- SLC4A4: ExTRI2; PMID 28568893
- MCU: ExTRI2; PMID 26247838
- ASCL1: ExTRI2; PMID 27462425
- ACTN4: ExTRI2; PMID 32540856
- TOB1: ExTRI2; PMID 26655928
- IMPDH2: ExTRI2; PMID 33149203
- ASB2: ExTRI2; PMID 27182554
- COL4A5: ExTRI2; PMID 22610984, 29844093
- GADD45G: ExTRI2; PMID 28444170
- PSTPIP1 (proline-serine-threonine phosphatase interacting protein 1): ExTRI2; PMID 31099126
- MNX1: ExTRI2; PMID 23011350
- FGL2: ExTRI2; PMID 32865068
- SEMA4F: ExTRI2; PMID 34810279
- USP2: ExTRI2; PMID 29230097
- LHX1: ExTRI2; PMID 20941375
- MIR4286: ExTRI2; PMID 33025417
- CASC11: ExTRI2; PMID 30965130
- CCL24: ExTRI2; PMID 15480317
- TBX18: ExTRI2; PMID 25145660
- NEK6: ExTRI2; PMID 25523445
- EPOR: ExTRI2; PMID 9119358
- NRROS: ExTRI2; PMID 31600200
- LINC00472: ExTRI2; PMID 34326372
- PLXND1: ExTRI2; PMID 34439202
- SLC11A2: ExTRI2; PMID 22298416
- OSM: ExTRI2; PMID 37292899, 37682817
- MIR4435-2HG: ExTRI2; PMID 32016787, 31516603, 31435668
- PDK4 (pyruvate dehydrogenase kinase 4): ExTRI2; PMID 27330076, 32221033
- WWTR1: ExTRI2; PMID 30333225
- KRT20: ExTRI2; PMID 1903417
- TRBV20OR9-2: ExTRI2; PMID 32221997
- IFI16: ExTRI2; PMID 34835072
- MIR199B: ExTRI2; PMID 30125566
- HIF1A-AS1: ExTRI2; PMID 30867687
- FUBP1: ExTRI2; PMID 12819782
- PHF8 (PHD finger protein 8): ExTRI2; PMID 27899639
- IL21R: ExTRI2; PMID 15146416
- S100A2: ExTRI2; PMID 22747445, 23996929
- RPS15A: ExTRI2; PMID 25833696
- KIR2DL5B: ExTRI2; PMID 15227739
- SGMS2: ExTRI2; PMID 30535436
- CYP2B6: ExTRI2; PMID 17576808
- ACTN3: ExTRI2; PMID 14580254
- PSG4: ExTRI2; PMID 33377651
- CR1: ExTRI2; PMID 7542367
- TSPO: ExTRI2; PMID 28968465
- RCAN1: ExTRI2; PMID 31285763
- OAS2 (2'-5'-oligoadenylate synthetase 2): ExTRI2; PMID 36421815
- NEUROG2: ExTRI2; PMID 29438503
- HPN: ExTRI2; PMID 18487557, 37872868
- PCSK2: ExTRI2; PMID 14709802
- GFI1B (growth factor independent 1B transcriptional repressor): ExTRI2; PMID 20124515
- IGSF11: ExTRI2; PMID 34810279
- PGPEP1: ExTRI2; PMID 9228090
- CENPF: ExTRI2; PMID 33864298
- ST8SIA2: ExTRI2; PMID 27651434
- NCBP1: ExTRI2; PMID 16155408
- CPD: ExTRI2; PMID 17641957
- ABL2 (ABL proto-oncogene 2, non-receptor tyrosine kinase): ExTRI2; PMID 36310399
- ATP6AP2: ExTRI2; PMID 22884881, 29422602
- CLC: ExTRI2; PMID 32235125
- MPL: ExTRI2; PMID 12725536, 9049971
- KCNK3: ExTRI2; PMID 30098265
- ROBO2: ExTRI2; PMID 30504844
- CHORDC1: ExTRI2; PMID 28910321
- ELANE: ExTRI2; PMID 7705889
- SLC22A17: ExTRI2; PMID 21305251
- SLC28A1: ExTRI2; PMID 17013559
- EVI5: ExTRI2; PMID 32393392
- ATP2C1: ExTRI2; PMID 26247838
- JAG2 (jagged canonical Notch ligand 2): ExTRI2; PMID 32061928
- ENAH: ExTRI2; PMID 33089214, 28088441
- PDIA6: ExTRI2; PMID 38097564
- MFSD2A: ExTRI2; PMID 29844613
- CFB: ExTRI2; PMID 17337593
- MAP3K5: ExTRI2; PMID 34365141
- BMP3: ExTRI2; PMID 16217479
- MIR144: ExTRI2; PMID 30908730
- GPSM2: ExTRI2; PMID 35872259
- CTTN: ExTRI2; PMID 34789779
- PZP: ExTRI2; PMID 7513640
- PDLIM1: ExTRI2; PMID 37414929
- FGFR1OP2: ExTRI2; PMID 14527947
- PHLPP1: ExTRI2; PMID 23408427
- HPRT1: ExTRI2; PMID 12201995
- HHIP: ExTRI2; PMID 34326372
- CDKN2B-AS1: ExTRI2; PMID 25466412
- KIF11: ExTRI2; PMID 33864298
- DERL1: ExTRI2; PMID 35165517
- FOXD1: ExTRI2; PMID 25043849
- VASH2: ExTRI2; PMID 35869758
- SNHG20: ExTRI2; PMID 30546404
- FBP1: ExTRI2; PMID 37383409
- MIR302C: ExTRI2; PMID 31949242
- CACNA1E: ExTRI2; PMID 37720935
- HUWE1: ExTRI2; PMID 35199132
- SCEL: ExTRI2; PMID 27013588
- MIR193A: ExTRI2; PMID 26120970
- ATP2C2 (ATPase secretory pathway Ca2+ transporting 2): ExTRI2; PMID 26247838
- PAPPA2: ExTRI2; PMID 35867736, 21496272
- PKP2: ExTRI2; PMID 26345253
- TRPV2: ExTRI2; PMID 34855064
- CREM: ExTRI2; PMID 28250236
- MIR22HG: ExTRI2; PMID 32127004
- UCHL5: ExTRI2; PMID 31666925
- LUC7L3: ExTRI2; PMID 28959347
- DOCK8: ExTRI2; PMID 29216821
- RAD21: ExTRI2; PMID 31356112
- IRF7: ExTRI2; PMID 14729983
- THBS3: ExTRI2; PMID 21940632
- GRAP: ExTRI2; PMID 19836472
- MCAT: ExTRI2; PMID 10748152
- PPP2R2D: ExTRI2; PMID 24499112
- CDH6: ExTRI2; PMID 27375021, 32495722, 29284791
- SPINT2: ExTRI2; PMID 16574935
- ZNF382 (zinc finger protein 382): ExTRI2; PMID 27110300
- PAGR1: ExTRI2; PMID 23996929
- EFEMP2: ExTRI2; PMID 26017485
- ELF5: ExTRI2; PMID 25728398
- GJC1 (gap junction protein gamma 1): ExTRI2; PMID 21674053
- PIK3AP1: ExTRI2; PMID 23434502
- OAS1 (2'-5'-oligoadenylate synthetase 1): ExTRI2; PMID 7628537
- C1QTNF3: ExTRI2; PMID 16155912
- RPGRIP1L: ExTRI2; PMID 33597970
- RRM1: ExTRI2; PMID 1748682
- GBP4: ExTRI2; PMID 36421815
- CCNA1: ExTRI2; PMID 19582787
- NHLRC2: ExTRI2; PMID 35964085
- TCIRG1: ExTRI2; PMID 7524977
- GJA4: ExTRI2; PMID 30618784
- ST8SIA4: ExTRI2; PMID 27651434
- LDHB: ExTRI2; PMID 37653539
- APOBEC3G: ExTRI2; PMID 34835072
- CYP2C19: ExTRI2; PMID 17576808
- GRK5: ExTRI2; PMID 15604209
- TEF: ExTRI2; PMID 21370740
- CEBPZ: ExTRI2; PMID 10643335
- TUBG1: ExTRI2; PMID 21370740
- RPL22: ExTRI2; PMID 34178640
- NOB1: ExTRI2; PMID 15021970
- ITGA9: ExTRI2; PMID 23590305
- CRADD: ExTRI2; PMID 12218417
- HNRNPA1: ExTRI2; PMID 15048981
- RLIM: ExTRI2; PMID 30915735
- IKBKE: ExTRI2; PMID 14580254
- COA3: ExTRI2; PMID 28959347
- STOX2 (storkhead box 2): ExTRI2; PMID 33339109
- PCDH1: ExTRI2; PMID 34326372
- CLOCK: ExTRI2; PMID 37487638
- MIR139: ExTRI2; PMID 30648255
- GATA2: ExTRI2; PMID 19587023
- TP53BP2: ExTRI2; PMID 31817988
- MIR335: ExTRI2; PMID 28702135
- CXXC5: ExTRI2; PMID 29036306
- MLIP: ExTRI2; PMID 15066998
- PER2: ExTRI2; PMID 37393850
- HTT (huntingtin): ExTRI2; PMID 27988204
- KLF7 (KLF transcription factor 7): ExTRI2; PMID 26930448, 30618784
- FENDRR: ExTRI2; PMID 30005210
- SENCR: ExTRI2; PMID 36817675
- FGFR3 (fibroblast growth factor receptor 3): ExTRI2; PMID 36696024
- SLC39A9: ExTRI2; PMID 31254515
- FXYD7: ExTRI2; PMID 34326372
- CRABP1: ExTRI2; PMID 7890140, 8528505
- RAB5A: ExTRI2; PMID 31387632
- GPR32: ExTRI2; PMID 24120851
- SLC2A10: ExTRI2; PMID 22116938
- PJA1: ExTRI2; PMID 32577156
- GDF2: ExTRI2; PMID 33833129, 32962750
- ORM1: ExTRI2; PMID 31482685
- MGST2: ExTRI2; PMID 33302616
- DLG5: ExTRI2; PMID 23624079
- LEPR: ExTRI2; PMID 19539983
- NRG1: ExTRI2; PMID 34869303
- DOCK6: ExTRI2; PMID 25832008
- GLP1R: ExTRI2; PMID 30211824
- MSX1: ExTRI2; PMID 17204263
- CTSA: ExTRI2; PMID 19380734
- MIR589: ExTRI2; PMID 23118514
- RASSF10: ExTRI2; PMID 31817988
- FIBCD1: ExTRI2; PMID 34326372
- RPN2: ExTRI2; PMID 18058603
- MAPK6: ExTRI2; PMID 33404840
- ARHGEF12: ExTRI2; PMID 25143398
- PDCD1LG2: ExTRI2; PMID 34253166
- KCNH3: ExTRI2; PMID 27224923
- ACSL5: ExTRI2; PMID 36932115
- ZBTB49: ExTRI2; PMID 28910321
- SLC8A3: ExTRI2; PMID 32326436
- ZFYVE16: ExTRI2; PMID 20933273
- PRDM9: ExTRI2; PMID 31811272
- LFNG: ExTRI2; PMID 15207708
- ZSWIM4: ExTRI2; PMID 34326372
- OLFM1: ExTRI2; PMID 20595200
- OLIG1: ExTRI2; PMID 18923419
- LINC01615 (long independently transcribed non-coding RNA 1615): ExTRI2; PMID 36120580
- CSF3R: ExTRI2; PMID 8409417, 30249787
- TERC: ExTRI2; PMID 11511096
- TMEM63C: ExTRI2; PMID 33080601
- GTF2I: ExTRI2; PMID 16055503
- VAMP3: ExTRI2; PMID 25466412
- R3HDML (R3H domain containing like): ExTRI2; PMID 33620517
- HSPG2: ExTRI2; PMID 18583708
- NCOA4: ExTRI2; PMID 31320987
- SIK2: ExTRI2; PMID 35410283
- PCSK6: ExTRI2; PMID 17914070
- PLTP: ExTRI2; PMID 27260126
- ZNF398: ExTRI2; PMID 32398665
- EPHA2: ExTRI2; PMID 9357823
- NEK11: ExTRI2; PMID 29216821
- MRC2: ExTRI2; PMID 32072971, 22072289
- EFEMP1: ExTRI2; PMID 25464362
- MIR4633: ExTRI2; PMID 29377033
- FGG: ExTRI2; PMID 28959347
- PPP1R9B (protein phosphatase 1 regulatory subunit 9B): ExTRI2; PMID 34326372
- AMOT: ExTRI2; PMID 30996134
- ZEB2-AS1: ExTRI2; PMID 26152796
- CYBA: ExTRI2; PMID 7958970, 29278739
- SMO: ExTRI2; PMID 34970339
- CRH (corticotropin releasing hormone): ExTRI2; PMID 9106261
- EVX1: ExTRI2; PMID 26552663
- PDIA3: ExTRI2; PMID 17188725, 22936401, 7168038
- HOXC6 (homeobox C6): ExTRI2; PMID 9144540
- DGCR5: ExTRI2; PMID 31920375
- MEP1B: ExTRI2; PMID 24258247
- CER1: ExTRI2; PMID 20941375
- UCP3: ExTRI2; PMID 22125598
- CAMTA1: ExTRI2; PMID 25466412
- STRADB (STE20 related adaptor beta): ExTRI2; PMID 28910321
- SPRED2: ExTRI2; PMID 19908229
- GAD1: ExTRI2; PMID 21184762
- GCNT2: ExTRI2; PMID 21750175
- DEK: ExTRI2; PMID 33124760
- AKAP9: ExTRI2; PMID 32028718
- LSS: ExTRI2; PMID 30449674
- FLII: ExTRI2; PMID 22554650
- DIAPH3: ExTRI2; PMID 23580645
- NEGR1: ExTRI2; PMID 24648515
- HEYL: ExTRI2; PMID 25179429
- IL27 (interleukin 27): ExTRI2; PMID 37756334
- ATXN1: ExTRI2; PMID 32647280
- RFXANK: ExTRI2; PMID 19465385
- BACE1: ExTRI2; PMID 11211053
- TUBA8: ExTRI2; PMID 28063004
- XYLT2: ExTRI2; PMID 17635914, 23747722
- SHC1: ExTRI2; PMID 7527036
- ACTG1: ExTRI2; PMID 2105937
- IGFL3: ExTRI2; PMID 34326372
- TAGLN2: ExTRI2; PMID 20862427
- CRIP1: ExTRI2; PMID 21882188
- KIR2DL3: ExTRI2; PMID 10477392
- CLTC: ExTRI2; PMID 31562907
- LINC-PINT: ExTRI2; PMID 30944652
- CXADRP1: ExTRI2; PMID 19597490
- MEPE: ExTRI2; PMID 17900349
